Relations of Homo sapiens CCN3 in Comparative Toxicogenomics Database, through Pathway Commons
Pathway Commons computed the links between genes from records about chemicals. Many just mean that two genes share a chemical or a treatment in the cited papers.

CCN3 has its expression controlled by ESR1 [PMID 19059307]; INS [PMID 28628672]; NOG [PMID 27188386].
CCN3 is affected by 17beta-estradiol [PMID 15072547, 18984771, 20660070]; 3-isobutyl-1-methyl-7H-xanthine [PMID 28628672]; 5-fluorouracil [PMID 16510598]; 8-Br-cAMP [PMID 22079614]; Arsenic [PMID 24675094]; CGP 52608 [PMID 28238834]; N(alpha)-methyl-L-tryptophan [PMID 31054353]; N-nitrosodiethylamine [PMID 21527772]; S-(1,2-dichlorovinyl)-L-cysteine [PMID 33725128]; T-2 toxin [PMID 31299295, 31863870]; afimoxifene [PMID 15072547]; aldehyde [PMID 25014914]; benzo[a]pyrene [PMID 21839799, 32234424]; benzo[a]pyrene diol epoxide I [PMID 20382639]; bisphenol A [PMID 28628672, 29275510]; butanal [PMID 26079696]; cadmium atom [PMID 29741670]; cisplatin [PMID 27392435]; cycloheximide [PMID 15072547]; cyclosporin A [PMID 27989131]; dexamethasone [PMID 28628672]; diethylstilbestrol [PMID 21658437, 36621641]; dorsomorphin [PMID 27188386]; fulvestrant [PMID 15072547, 18984771]; hydrogen peroxide [PMID 20044591].
CCN3 is affected by indometacin [PMID 28628672]; iron dichloride [PMID 35984750]; isoflavones [PMID 16365062]; levonorgestrel [PMID 19074003]; lucanthone [PMID 21148553]; methylisothiazolinone [PMID 31629900]; panobinostat [PMID 27188386]; pentanal [PMID 26079696]; poly(ethylene glycol) [PMID 24888373]; polychlorobiphenyl [PMID 21334430]; potassium chromate [PMID 22714537]; progesterone [PMID 20660070]; propanal [PMID 26079696]; raloxifene hydrochloride [PMID 19059307]; silicon dioxide [PMID 25895662]; sodium arsenite [PMID 12016162, 29301061, 34032870]; tamoxifen [PMID 19059307]; temozolomide [PMID 31758290]; tert-butyl hydroperoxide [PMID 15336504]; testosterone undecanoate [PMID 19074003]; trichostatin A [PMID 24935251]; tunicamycin [PMID 29453283]; valproic acid [PMID 23179753, 24383497, 24935251, 27188386, 28001369, 29154799].
CCN3 is in a complex with RORA.